Organism: Pseudomonas aeruginosa PAO1
Location: Unknown
General function: cell redox homeostasis
Specific function: selenium binding

Protein: hypothetical protein (PA3338)